Organism: Mus musculus

Receptors in cell-cell communication lists:
1. Tgfbr2 (TGF-beta receptor type-2): listed by Baccin 2020, Cain 2020, CellTalkDB, ConnectomeDB2025, Ding 2016, NicheNet v1, OmniPath ligrecextra, Skelly 2018, Yuzwa 2016; inferred from the human pair; stimulation; Cytokine; secreted ligand; curators' verdict: correct; PMID 14996829, 11157754, 8106553, 12729750, 1310899, 12809600, 21071413, 16446785, 28192420, 28228478, 23331499
2. Tgfbr3 (Transforming growth factor beta receptor type 3): listed by Baccin 2020, Cain 2020, CellTalkDB, ConnectomeDB2025, Ding 2016, LIANA mouse consensus, NicheNet v1, Skelly 2018, Yuzwa 2016; inferred from the human pair; Cytokine; secreted ligand; curators' verdict: correct; PMID 12809600, 19842711, 11157750
3. Tgfbr1 (TGF-beta receptor type-1): listed by Baccin 2020, Cain 2020, CellTalkDB, NicheNet v1, OmniPath ligrecextra, Skelly 2018, Yuzwa 2016; stimulation; Cytokine; secreted ligand; curators' verdict: correct; PMID 14996829, 12809600, 11157754, 7608141, 11157750, 22326956, 10187774
4. Eng (Endoglin): listed by Baccin 2020, Cain 2020, LIANA mouse consensus, NicheNet v1, OmniPath ligrecextra, Skelly 2018; predicted; Cytokine; secreted ligand; curators' verdict: correct; PMID 12015308
5. Acvr1 (Activin receptor type-1): listed by Baccin 2020, Cain 2020, ConnectomeDB2025, OmniPath ligrecextra, Skelly 2018; inferred from the human pair; Cytokine; secreted ligand; curators' verdict: likely; PMID 21102460, 32196115
6. Acvr1+Tgfbr1+Tgfbr2: listed by CellChatDB v2, LIANA mouse consensus; TGFb signalling; secreted signaling; PMID 29376829
7. Acvr1b+Tgfbr2: listed by CellChatDB v2, LIANA mouse consensus; TGFb signalling; secreted signaling; PMID 27449815
8. Acvr1c+Tgfbr2: listed by CellChatDB v2, LIANA mouse consensus; TGFb signalling; secreted signaling; PMID 27449815
9. Tgfbr1+Tgfbr2: listed by CellChatDB v2, LIANA mouse consensus; TGFb signalling; secreted signaling; KEGG: mmu04350
10. Vtn (Vitronectin): listed by NicheNet v1, Yuzwa 2016; predicted
11. A0A0R4J097: listed by OmniPath ligrecextra; stimulation; PMID 11278442, 12809600, 8041735, 11157754, 9312157, 10746731, 19842711, 10519421
12. Acvr1+Tgfbr2: listed by LIANA mouse consensus

Ligand: Tgfb2
Protein name: Transforming growth factor beta-2 proprotein